SynGO synapse annotation of Rpl9
Organism: Mus musculus
Type: Gene Ontology causal activity model
Rationale: 14/5/2018 Pim rule: NAS_CPLX_1 rationale: Polyribosomes are present in dendritic spines (PMID:12165474, electron microscopy). RL9 is a generally accepted constituent of the ribosome. No functions of RL9 are known independent from the ribosomal complex. Inference to term 'ribosome (GO:0005840)' part_of 'postsynapse (GO:0098794)' is trivial. C_ref CC: PMID:12165474 (dendritic spine head) P_inf CC: SynGO ID #635 Complex membership: RL9 protein is a fixed member of the 60S ribosomal subunit complex. - Shown in crystal structure (PMID:28138070, Fig.1, name:ul6) - GO annotations to 'structural constituent of ribosome' (ISO and IEA). Experimental description: Briefly adult mouse brains (2-16 months, 20 animals, 10 g wet weight) were homogenized ... p. 915
Gene products: Rpl9

Annotated activities:
1. activity of Rpl9 [PMID 16452087]
   occurs in: ribosome (part of postsynapse) [PMID 16452087]